tRNA splicing

Organism: Homo sapiens
Source: HumanCyc (Pathway Commons 12) PWY-6689

Steps in order:

(1) a polycistronic tRNA precursor → a tRNA intron + a 3' half-tRNA molecule with a hydroxyl on its 5' end + a 5' half-tRNA molecule with a 2',3' cyclic phosphate on its 3' end
Equation: a polycistronic tRNA precursor (CPD0-2350) -> a 3' half-tRNA molecule with a hydroxyl on its 5' end (Pre-tRNA-3-prime-half-molecules) + a tRNA intron (TRNA-INTRONS) + a 5' half-tRNA molecule with a 2',3' cyclic phosphate on its 3' end (Pre-tRNA-5-prime-half-molecules)
Compartment: cytosol
Enzyme or catalyst: tRNA-splicing endonuclease subunit Sen54 (TSEN54) | tRNA-splicing endonuclease subunit Sen34 (TSEN34) [nucleus] | tRNA-splicing endonuclease subunit Sen15 (TSEN15) | HsSen2 (TSEN2) [nucleus] (EC 3.1.27.9)
Next: step 2

(2) a 5' half-tRNA molecule with a 2',3' cyclic phosphate on its 3' end + a 3' half-tRNA molecule with a hydroxyl on its 5' end + ATP → a 2'-phospho-[ligated tRNA] + AMP + diphosphate
Equation: a 3' half-tRNA molecule with a hydroxyl on its 5' end (Pre-tRNA-3-prime-half-molecules) + ATP + a 5' half-tRNA molecule with a 2',3' cyclic phosphate on its 3' end (Pre-tRNA-5-prime-half-molecules) -> diphosphate + AMP + a 2'-phospho-[ligated tRNA] (2-phospho-ligated-tRNA)
Compartment: cytosol
EC 6.5.1.-
Next: step 3

(3) a 2'-phospho-[ligated tRNA] + NAD+ → an uncharged tRNA + ADP ribose 1'',2''-cyclic phosphate + nicotinamide + H2O
Equation: NAD+ + a 2'-phospho-[ligated tRNA] (2-phospho-ligated-tRNA) -> nicotinamide + an uncharged tRNA + H2O + ADP ribose 1'',2''-cyclic phosphate
Compartment: cytosol
Enzyme or catalyst: tRNA 2'-phosphotransferase 1 (TRPT1) (EC 2.7.1.160)
Where:
  an uncharged tRNA: any of tRNAgln, tRNApro, tRNAtrp, tRNAhis, tRNAphe, SEC-tRNAs, tRNAasp, tRNAlys, tRNAarg, tRNAGlu, tRNAile, tRNAval, tRNAthr, tRNAala, tRNAcys, tRNAasn, tRNAmet, tRNAtyr, tRNAleu, tRNAser, GLY-tRNAs
  ADP ribose 1'',2''-cyclic phosphate = ADP-D-ribose 1'',2''-cyclic phosphate
Next: step 4

(4) ADP ribose 1'',2''-cyclic phosphate + H2O → ADP ribose 1''-phosphate + H+
Equation: H2O + ADP ribose 1'',2''-cyclic phosphate -> ADP ribose 1''-phosphate + H+
Compartment: cytosol
EC 3.1.4.-
Next: step 5

(5) ADP ribose 1''-phosphate + H2O → ADP-ribose + phosphate
Equation: ADP ribose 1''-phosphate + H2O -> ADP-ribose + phosphate
Compartment: cytosol
EC 3.1.3.84

Participating genes (31): 2-phospho-ligated-tRNA, CPD0-2350, GLY-tRNAs, Pre-tRNA-3-prime-half-molecules, Pre-tRNA-5-prime-half-molecules, SEC-tRNAs, TRNA-INTRONS, TRPT1, TSEN15, TSEN2, TSEN34, TSEN54, tRNAGlu, tRNAala, tRNAarg, tRNAasn, tRNAasp, tRNAcys, tRNAgln, tRNAhis, tRNAile, tRNAleu, tRNAlys, tRNAmet, tRNAphe, tRNApro, tRNAser, tRNAthr, tRNAtrp, tRNAtyr, tRNAval